VEGFA/VEGFR2 system differentially modulates the UPR activation in condition of transient or sustained ER stress
The endoplasmic reticulum stress and the unfolded protein response in kidney disease: Implications for vascular growth factors. Carlo Alberto Ricciardi, et al. J Cell Mol Med. 2020 Nov;24(22):12910-12919. PMC7701511, F3

VEGFA/VEGFR2 system differentially modulates the UPR activation in condition of transient or sustained ER stress. A, In physiology, UPR is activated by the VEGF/VEGFR2 system in the absence of ER stress. The VEGF/VEGFR2 system activates both PERK and ATF6 resulting in cell survival and inhibition of the pro‐apoptotic pathway CHOP favouring a cells’ survival. B, AKI mediates (transient) ER stress and PERK and ATF6 activation, which, in turn, drive an up‐regulation of VEGFA. VEGFA, with an autocrine/paracrine mechanism, activates PERK and ATF6 via VEGFR2 activation. The balance between VEGFA/VEGFR2 system and transient UPR‐mediated PERK and ATF6 activation results in lack of stimulation of CHOP‐mediated cell apoptosis, cell survival and tissue repair. C, CKD after AKI or CKD is characterized by sustained ER stress and UPR stimulation. Sustained ER stress‐mediated UPR activation results in CHOP‐mediated cell apoptosis. The sustained stimulation of PERK up‐regulates the VEGFA/VEGFR2 system resulting in a synergistic (VEGFA/UPR) activation of CHOP and cell apoptosis resulting in tissue injury

Automatic matches of the figure's words to Homo sapiens gene names (unchecked): ATF6, EIF2A, VEGFA
